5-hydroxybenzimidazole + beta-nicotinamide D-ribonucleotide = 5-hydroxybenzimidazole ribotide phosphate + nicotinamide + H(+)
Rhea reaction RHEA:86391

Left side:
- 5-hydroxybenzimidazole: CHEBI:137404; formula C7H6N2O, charge 0; SMILES Oc1ccc2[nH]cnc2c1
- beta-nicotinamide D-ribonucleotide [NMN−]: CHEBI:14649; formula C11H14N2O8P, charge -1; SMILES NC(=O)c1ccc[n+]([C@@H]2O[C@H](COP(=O)([O-])[O-])[C@@H](O)[C@H]2O)c1
Right side:
- 5-hydroxybenzimidazole ribotide phosphate [5-hydroxybenzimidazole ribotide phosphate(2-)]: CHEBI:746863; formula C12H13N2O8P, charge -2
- nicotinamide: CHEBI:17154; formula C6H6N2O, charge 0; SMILES NC(=O)c1cccnc1
- H(+) [hydron]: CHEBI:15378; formula H, charge 1; SMILES [H+]
Status: approved, chemically balanced.

Literature: PMID:32503839
